Bile acid receptor
Class: G protein-coupled receptor

Members:
1. GPBA receptor: GPBAR1 (G protein-coupled bile acid receptor 1)